Caption: Biosynthetic pathway of RA synthesis.
Paper: Comprehensive Insights into Biological Roles of Rosmarinic Acid: Implications in Diabetes, Cancer and Neurodegenerative Diseases. Md. Khabeer Azhar, et al. Nutrients. 2023 Oct;15(19). PMC10574478, F1
Pathway figure: Biosynthetic pathway of RA synthesis
